MNXR145554: Malonyl-CoA-ACP transacylase

Reaction: malonyl-CoA (MNXM1106093) + acyl carrier protein = CoA (MNXM727276) + carboxyacetyl-[acyl-carrier protein] (MNXM731937)
Not balanced or not checked.
Compounds:
- malonyl-CoA (MNXM1106093; chebi:57384), C24H33N7O19P3S, charge -5, SMILES CC(C)(COP(=O)([O-])OP(=O)([O-])OC[C@H]1O[C@@H](N2C=NC3=C2N=CN=C3N)[C@H](O)[C@@H]1OP(=O)([O-])[O-])[C@@H](O)C(=O)NCCC(=O)NCCSC(=O)CC(=O)[O-]
- acyl carrier protein (named as in the source reaction)
- CoA (MNXM727276; chebi:57287), C21H32N7O16P3S, charge -4, SMILES CC(C)(COP(=O)([O-])OP(=O)([O-])OC[C@H]1O[C@@H](N2C=NC3=C2N=CN=C3N)[C@H](O)[C@@H]1OP(=O)([O-])[O-])[C@@H](O)C(=O)NCCC(=O)NCCS
- carboxyacetyl-[acyl-carrier protein] (MNXM731937; chebi:17330), C3H3O3S*, charge 0, SMILES [*]SC(=O)CC(=O)O
EC numbers: 2.3.1.-; 2.3.1.0; 2.3.1.39 ([acyl-carrier-protein] S-malonyltransferase); 2.3.1.85 (fatty-acid synthase system); 2.3.1.86 (fatty-acyl-CoA synthase system)

The same reaction in each source database:
- BiGG MCOATA (Malonyl-CoA-ACP transacylase): Coenzyme A + Malonyl-[acyl-carrier protein] = Acyl carrier protein + Malonyl CoA C24H33N7O19P3S
- BiGG MCOATA_1 (Malonyl-CoA:[acyl-carrier-protein] S-malonyltransferase): Coenzyme A + Malonyl-[acyl-carrier protein] = Acyl carrier protein + Malonyl CoA C24H33N7O19P3S
- BiGG MCOATAm (Malonyl CoA ACP transacylase mitochondrial): Coenzyme A + Malonyl-[acyl-carrier protein] = Acyl carrier protein + Malonyl CoA C24H33N7O19P3S
